benzo(a)pyrene-7,8-dione
organism not stated, Comparative Toxicogenomics Database, MeSH C076588

Interactions in context:
- AKR1A1 protein results in increased chemical synthesis of benzo(a)pyrene-7,8-dione (PMID 22394341)
- AKR1C1 protein results in increased chemical synthesis of benzo(a)pyrene-7,8-dione (PMID 22394341)
- AKR1C2 protein results in increased chemical synthesis of benzo(a)pyrene-7,8-dione (PMID 22394341)
- AKR1C3 protein results in increased chemical synthesis of benzo(a)pyrene-7,8-dione (PMID 22394341)
- AKR1C4 protein results in increased chemical synthesis of benzo(a)pyrene-7,8-dione (PMID 22394341)
- AKR1C5 protein results in increased chemical synthesis of benzo(a)pyrene-7,8-dione (PMID 22394341)
